Proteins, non-coding RNAs, and signaling pathway regulators involved in the lack of response of colorectal adenocarcinoma to pharmacological treatment
Cellular Mechanisms Accounting for the Refractoriness of Colorectal Carcinoma to Pharmacological Treatment. Jose J.G. Marin, et al. Cancers (Basel). 2020 Sep;12(9):2605. PMC7563523, F1

Proteins, non-coding RNAs, and signaling pathway regulators involved in the lack of response of colorectal adenocarcinoma to pharmacological treatment. MOC, mechanism of chemoresistance.

Automatic matches of the figure's words to Homo sapiens gene names (unchecked): TYMS, SLC19A1, EGFR, ERBB2, ATP7B, UCA1, VEGFA, PIGF, CYP1A2, CD44, CDH1, LGR5, CYP3A5, CYP3A4, CES2, GSTA1, MALAT1, CTNNB1, SOX2, GSTO1, CD47, NANOG, TWIST1, ZEB2, APC, EIF4E, SNAI1, BAX, BAD, BID, FADD, ERCC1, XPC, MPG, KRAS
